MNXR156423: Exchange of 2-Hydroxyestrone

Reaction: 2-hydroxyestrone (MNXM735147) [side 1] = 2-hydroxyestrone (MNXM735147) [side 2]
Mass and charge balanced. Transport between compartments.

The same reaction in each source database:
- BiGG EX_C05298_e (Exchange of 2-Hydroxyestrone): 2-Hydroxyestrone [model boundary] = 2-Hydroxyestrone [extracellular]
